# FAM3A
Organism: Homo sapiens
Identifier: P98173
Protein name: Protein FAM3A

Regulation collected from pathway and interaction resources:
PPARA (Peroxisome proliferator-activated receptor alpha) induces transcription of FAM3A [ExTRI, NTNU.Curated; PMID 23562554]
PPARG (Peroxisome proliferator-activated receptor gamma) induces transcription of FAM3A [ExTRI, NTNU.Curated; PMID 23562554]

Intercellular roles and location: ecm, extracellular, intracellular, secreted, transmembrane